Timeline of the antitumor signaling pathway activated by MG in colon cancer cells
A Deadly Liaison between Oxidative Injury and p53 Drives Methyl-Gallate-Induced Autophagy and Apoptosis in HCT116 Colon Cancer Cells. Antonietta Notaro, et al. Antioxidants (Basel). 2023 Jun;12(6). PMC10295688, F12

Timeline of the antitumor signaling pathway activated by MG in colon cancer cells. MG exposure triggered autophagy and apoptotic cell demise. The represented processes are orchestrated by an intertwined liaison between oxidative injury and p53. The early generation of ROS, accompanied with intracellular calcium increase and ER stress, stimulated p53 to switch the autophagy toward apoptotic cell death

Automatic matches of the figure's words to Homo sapiens gene names (unchecked): MAP1LC3A, GTF2H1, SQSTM1, KHDRBS1, NUP62, DCTN4, ADRA1D, TP53, TP63, TP73
